MNXR153934: 3-hydroxybenzoyl-CoA thioesterase

Reaction: 3-hydroxybenzoate + CoA = 3-hydroxybenzoyl-CoA + H2O
Not balanced or not checked.
Compounds:
- 3-hydroxybenzoate (MNXM1091763; chebi:16193), C7H5O3, charge -1, SMILES O=C([O-])C1=CC=CC(O)=C1
- CoA (MNXM727276; chebi:57287), C21H32N7O16P3S, charge -4, SMILES CC(C)(COP(=O)([O-])OP(=O)([O-])OC[C@H]1O[C@@H](N2C=NC3=C2N=CN=C3N)[C@H](O)[C@@H]1OP(=O)([O-])[O-])[C@@H](O)C(=O)NCCC(=O)NCCS
- 3-hydroxybenzoyl-CoA (MNXM1091764; biggM:3hbzcoa)
- H2O (WATER; mnx:WATER), H2O, charge 0, SMILES [H]O[H]

The same reaction in each source database:
- BiGG 3HBZCT (3-hydroxybenzoyl-CoA thioesterase): Coenzyme A + 3-Hydroxybenzoate = H2O H2O + 3-hydroxybenzoyl-CoA
